Pathway: riboflavin biosynthesis
Organism: Bradyrhizobium diazoefficiens (strain JCM 10833 / BCRC 13528 / IAM 13628 / NBRC 14792 / USDA 110)

Class: Cofactor biosynthesis

Sub-pathway: riboflavin from 2-hydroxy-3-oxobutyl phosphate and 5-amino-6-(D-ribitylamino)uracil
Step 1 of 2: 6,7-dimethyl-8-ribityllumazine synthase 1, gene ribH1 (bll5029), UniProt Q89K80, EC 2.5.1.78
  (2S)-2-hydroxy-3-oxobutyl phosphate + 5-amino-6-(D-ribitylamino)uracil = 6,7-dimethyl-8-(1-D-ribityl)lumazine + phosphate + 2 H2O + H(+) [RHEA:26152]
  Function: Catalyzes the formation of 6,7-dimethyl-8-ribityllumazine by condensation of 5-amino-6-(D-ribitylamino)uracil with 3,4-dihydroxy-2-butanone 4-phosphate. This is the penultimate step in the biosynthesis of riboflavin.
  Evidence for the pathway: by sequence model
Step 1 of 2: 6,7-dimethyl-8-ribityllumazine synthase 2, gene ribH2 (bll7452), UniProt Q89DI7, EC 2.5.1.78
  (2S)-2-hydroxy-3-oxobutyl phosphate + 5-amino-6-(D-ribitylamino)uracil = 6,7-dimethyl-8-(1-D-ribityl)lumazine + phosphate + 2 H2O + H(+) [RHEA:26152]
  Evidence for the pathway: by sequence model
